Target: DUSP11
Organism: Homo sapiens
Identifier: O75319
Protein name: RNA/RNP complex-1-interacting phosphatase

Regulation collected from pathway and interaction resources:
1. TP53 (Cellular tumor antigen p53) induces transcription of DUSP11 [DoRothEA-A, ExTRI, HTRI, HTRIdb, PAZAR, DoRothEA confidence A; PMID 19120688]
2. Binding partners, no direction known: EPRS1 [HPRD, SPIKE; PMID 16169070]; GABARAPL1 [SPIKE; PMID 20562859]; QARS1 [HPRD, SPIKE; PMID 16169070]; SRSF7 [HPRD, SPIKE; PMID 9685386, 16189514]

Intercellular roles and location: intracellular, transmembrane